EC 4.1.1.82: phosphonopyruvate decarboxylase (BRENDA)
Reaction: 3-phosphonopyruvate = 2-phosphonoacetaldehyde + CO2
Class: Lyases > Carbon-carbon lyases > Carboxy-lyases
Synonyms: PnPy decarboxylase, Ppd, PPDC, Ppyr decarboxylase
BRENDA pathways: coenzyme M biosynthesis; ethanol fermentation
KEGG pathways: Biosynthesis of secondary metabolites; Methane metabolism; Microbial metabolism in diverse environments; Phosphonate and phosphinate metabolism
MetaCyc pathways: 2-aminoethylphosphonate biosynthesis; acetaldehyde biosynthesis II; coenzyme M biosynthesis I; coenzyme M biosynthesis II; dehydrophos biosynthesis; fosfomycin biosynthesis; long chain fatty acid ester synthesis (engineered); methylphosphonate biosynthesis; phosalacine biosynthesis; phosphinothricin tripeptide biosynthesis; pyruvate fermentation to acetate VIII; pyruvate fermentation to acetoin III; pyruvate fermentation to ethanol II; rhizocticin A and B biosynthesis; sulfolactate degradation II

Protein:
- Streptomyces hygroscopicus, Bacteroides fragilis [Nakashita 1997, Pallitsch 2017]
- bcpC (Q54271) (gene bcpC); Streptomyces hygroscopicus [Nakashita 2000]
- ppd (O86938) (strain Tü494); Streptomyces viridochromogenes, Streptomyces viridochromogenes DSM 40736 / JCM 4977 / BCRC 1201 / Tue 494 / Tu 494 [Schwartz 1998, Johnen 2009]
- upbZ (Q9F768); Bacteroides fragilis [Zhang 2003]

Natural substrates and products:
- 3-phosphonopyruvate -> 2-phosphonoacetaldehyde + CO2; Streptomyces viridochromogenes, Streptomyces viridochromogenes DSM 40736 / JCM 4977 / BCRC 1201 / Tue 494 / Tu 494, Streptomyces hygroscopicus, Bacteroides fragilis [Schwartz 1998, Nakashita 1997, Zhang 2003]
- 3-phosphonopyruvate => 2-phosphonoacetaldehyde + CO2 (key enzyme in the biosynthesis of C-P bond compounds, overview); Streptomyces hygroscopicus [Nakashita 2000]

Substrates and products:
- neither pyruvate, beta-hydroxypyruvate, nor fluoropyruvate serve as alternative substrates; Streptomyces viridochromogenes, Streptomyces viridochromogenes DSM 40736 / JCM 4977 / BCRC 1201 / Tue 494 / Tu 494 [Johnen 2009]
- 3-phosphonopyruvate -> 2-phosphonoacetaldehyde + CO2; Streptomyces viridochromogenes, Streptomyces viridochromogenes DSM 40736 / JCM 4977 / BCRC 1201 / Tue 494 / Tu 494, Bacteroides fragilis [Johnen 2009, Pallitsch 2017]
- 3-phosphonopyruvate => 2-phosphonoacetaldehyde + CO2; Streptomyces hygroscopicus [Nakashita 2000]
- pyruvate -> acetaldehyde + CO2 (0.5% of 3-phosphonopyruvate kcat); Bacteroides fragilis [Zhang 2003]
- sulfopyruvate -> sulfoacetaldehyde + CO2 (0.5% of 3-phosphonopyruvate kcat); Bacteroides fragilis [Zhang 2003]

Cofactors:
- thiamine diphosphate; Streptomyces hygroscopicus, Bacteroides fragilis [Nakashita 1997, Zhang 2003]
- thiamine diphosphate (dependent on); Streptomyces viridochromogenes [Johnen 2009]
- thiamine diphosphate (primary sequence of Ppd contains signature typical for enzymes requiring thiamine diphosphate); Streptomyces viridochromogenes [Schwartz 1998]

Metals and ions:
- Ca2+ (Ca2+ can substitute for Mg2+); Streptomyces viridochromogenes [Johnen 2009]
- Ca2+ (required for activity); Bacteroides fragilis [Zhang 2003]
- Mg2+ (Mg2+ is required for activity, Ca2+ and Mn2+ can substitute for Mg2+); Streptomyces viridochromogenes [Johnen 2009]
- Mg2+ (required for activity); Streptomyces hygroscopicus, Bacteroides fragilis [Nakashita 1997, Zhang 2003]
- Mn2+ (Mn2+ can substitute for Mg2+); Streptomyces viridochromogenes [Johnen 2009]
- Mn2+ (required for activity); Bacteroides fragilis [Zhang 2003]

Inhibitors (-):
- phosphonodifluoropyruvate (mechanism-based inhibitor, irreversibly inactivates the enzyme, accompanied by release of fluoride ion); Bacteroides fragilis [Pallitsch 2017]
- sulfopyruvate (competitive inhibition); Bacteroides fragilis [Zhang 2003]

Ki:
- 0.2 mM for sulfopyruvate (25°C, pH 7.0); Bacteroides fragilis [Zhang 2003]

KM:
- 0.0029 mM for 3-phosphonopyruvate (pH 7.0, 30°C); Bacteroides fragilis [Pallitsch 2017]
- 0.0032 mM for 3-phosphonopyruvate (25°C, pH 7.3, 5 mM MgCl2, 1 mM MnCl2, 0.2 mM thiamine pyrophosphate); Bacteroides fragilis [Zhang 2003]
- 0.0032 mM for 3-phosphonopyruvate (wild type enzyme, at pH 8.0 (HEPES buffer) and at 30°C); Streptomyces viridochromogenes [Johnen 2009]
- 0.013 mM for 3-phosphonopyruvate (mutant enzyme H111A, at pH 8.0 (HEPES buffer) and at 30°C); Streptomyces viridochromogenes [Johnen 2009]
- 0.013 mM for Mn2+ (25°C, pH 7.3); Bacteroides fragilis [Zhang 2003]
- 0.013 mM for thiamine diphosphate (25°C, pH 7.3); Bacteroides fragilis [Zhang 2003]
- 0.04 mM for 3-phosphonopyruvate (mutant enzyme D297E, at pH 8.0 (HEPES buffer) and at 30°C); Streptomyces viridochromogenes [Johnen 2009]
- 0.078 mM for Ca2+ (25°C, pH 7.3); Bacteroides fragilis [Zhang 2003]
- 0.082 mM for Mg2+ (25°C, pH 7.3); Bacteroides fragilis [Zhang 2003]
- 0.25 mM for 3-phosphonopyruvate (mutant enzyme S25N, at pH 8.0 (HEPES buffer) and at 30°C); Streptomyces viridochromogenes [Johnen 2009]
- 1.47 mM for 3-phosphonopyruvate (mutant enzyme S25D, at pH 8.0 (HEPES buffer) and at 30°C); Streptomyces viridochromogenes [Johnen 2009]
- 3.02 mM for 3-phosphonopyruvate (mutant enzyme D297N, at pH 8.0 (HEPES buffer) and at 30°C); Streptomyces viridochromogenes [Johnen 2009]

kcat:
- 0.31 s-1 for 3-phosphonopyruvate (mutant enzyme S25D, at pH 8.0 (HEPES buffer) and at 30°C); Streptomyces viridochromogenes [Johnen 2009]
- 0.55 s-1 for 3-phosphonopyruvate (mutant enzyme D297N, at pH 8.0 (HEPES buffer) and at 30°C); Streptomyces viridochromogenes [Johnen 2009]
- 0.76 s-1 for 3-phosphonopyruvate (mutant enzyme D297E, at pH 8.0 (HEPES buffer) and at 30°C); Streptomyces viridochromogenes [Johnen 2009]
- 0.78 s-1 for 3-phosphonopyruvate (mutant enzyme S25N, at pH 8.0 (HEPES buffer) and at 30°C); Streptomyces viridochromogenes [Johnen 2009]
- 1.18 s-1 for 3-phosphonopyruvate (wild type enzyme, at pH 8.0 (HEPES buffer) and at 30°C); Streptomyces viridochromogenes [Johnen 2009]
- 1.24 s-1 for 3-phosphonopyruvate (mutant enzyme H111A, at pH 8.0 (HEPES buffer) and at 30°C); Streptomyces viridochromogenes [Johnen 2009]
- 10.1 s-1 for 3-phosphonopyruvate (pH 7.0, 30°C); Bacteroides fragilis [Pallitsch 2017]
- 10.2 s-1 for 3-phosphonopyruvate (25°C, pH 7.3, 5 mM MgCl2, 1 mM MnCl2, 0.2 mM thiamine diphosphate); Bacteroides fragilis [Zhang 2003]

Variants:
- D258A (9% of wild-type kcat for 3-phosphonopyruvate); Bacteroides fragilis [Zhang 2003]
- D260A (0.1% of wild-type kcat for 3-phosphonopyruvate); Bacteroides fragilis [Zhang 2003]
- D297E (catalytic turnover rate is 1.5fold less and Km is increased about 13fold compared to the wild type enzyme); Streptomyces viridochromogenes [Johnen 2009]
- D297N (catalytic turnover rate of D297N is 2fold lower and Km is increased 940fold compared to the wild type enzyme); Streptomyces viridochromogenes [Johnen 2009]
- E213A (5% of wild-type kcat for 3-phosphonopyruvate); Bacteroides fragilis [Zhang 2003]
- G94A (compared to wild type PPDC, Km is increased only 2fold, while kcat is 4fold lower); Streptomyces viridochromogenes [Johnen 2009]
- H110A (no detectable activity); Streptomyces viridochromogenes [Johnen 2009]
- H111A (the mutation has no significant influence on the steady state kinetic constants compared to the wild type enzyme); Streptomyces viridochromogenes [Johnen 2009]
- S25D (catalytic turnover rate is 4fold less and Km is increased 460fold compared to the wild type enzyme); Streptomyces viridochromogenes [Johnen 2009]
- S25N (catalytic turnover rate is 1.5fold less and Km is increased 80fold compared to the wild type enzyme); Streptomyces viridochromogenes [Johnen 2009]

Subunits:
- x * 41000, deduced from nucleotide sequence; Streptomyces viridochromogenes [Schwartz 1998]
- homodimer (2 * 43600, gel filtration); Streptomyces viridochromogenes [Johnen 2009]
- homodimer (2 * 46000, gel filtration); Streptomyces viridochromogenes [Johnen 2009]
- tetramer (4 * 36000, SDS-PAGE); Streptomyces hygroscopicus [Nakashita 1997]
- trimer (3 * 40000, SDS-PAGE); Bacteroides fragilis [Zhang 2003]
- trimer (3 * 41199, MALDI-TOF mass spectroscopy); Bacteroides fragilis [Zhang 2003]

Molecular weight:
- 120000 Da (gel filtration); Bacteroides fragilis [Zhang 2003]
- 135000 Da (gel filtration); Streptomyces hygroscopicus [Nakashita 1997]
- 36000 Da (4 * 36000, SDS-PAGE); Streptomyces hygroscopicus [Nakashita 1997]
- 40000 Da (3 * 40000, SDS-PAGE); Bacteroides fragilis [Zhang 2003]
- 41000 Da (x * 41000, deduced from nucleotide sequence); Streptomyces viridochromogenes [Schwartz 1998]
- 41199 Da (3 * 41199, MALDI-TOF mass spectroscopy); Bacteroides fragilis [Zhang 2003]
- 43600 Da (2 * 43600, gel filtration); Streptomyces viridochromogenes [Johnen 2009]
- 46000 Da (2 * 46000, gel filtration); Streptomyces viridochromogenes [Johnen 2009]
- 72100 Da (gel filtration); Streptomyces viridochromogenes [Johnen 2009]

pH range:
- 7.5-8.5; Streptomyces viridochromogenes [Johnen 2009]

Storage:
- -20°C and 4°C, half-life of 50 days; Streptomyces viridochromogenes [Johnen 2009]
- 4°C, 50 mM Tris-HCl, pH 7.5, 3 weeks, no loss of activity; Streptomyces hygroscopicus [Nakashita 1997]

Cloning:
- expressed as a recombinant fusion protein with an N-terminal 10x histidine-tag in Escherichia coli BL21(DE3) cells; Streptomyces viridochromogenes [Johnen 2009]
- expression in Escherichia coli; Bacteroides fragilis [Zhang 2003]
- gene bcpC, located in the bialaphos biosynthetic gene cluster, DNA and amino acid sequence determination and analysis, complementation of an enzyme-deficient mutant strain of Streptomyces wedmorensis NP-7, enzyme expression in Streptomyces lividans; Streptomyces hygroscopicus [Nakashita 2000]

Purification:
- ammonium sulfate, DEAE-cellulose, TSK-gel Phenyl-5PW, gel filtration, Mono Q; Streptomyces hygroscopicus [Nakashita 1997]
- Ni-NTA column chromatography; Streptomyces viridochromogenes [Johnen 2009]
- recombinant Ppyr decarboxylase, ammonium sulfate, DEAE-Sepahrose, hydroxylapatite; Bacteroides fragilis [Zhang 2003]

Names used:
- PnPy decarboxylase; Streptomyces hygroscopicus [Nakashita 2000, Nakashita 1997]
- Ppd; Streptomyces viridochromogenes [Schwartz 1998]
- PPDC; Streptomyces viridochromogenes [Johnen 2009]
- Ppyr decarboxylase; Bacteroides fragilis [Zhang 2003]

References:
[Nakashita 2000] Nakashita, H.; Kozuka, K.; Hidaka, T.; Hara, O.; Seto, H. Identification and expression of the gene encoding phosphonopyruvate decarboxylase of Streptomyces hygroscopicus (2000), Biochim. Biophys. Acta, 1490, 159-162.
[Schwartz 1998] Schwartz, D.; Recktenwald, J.; Pelzer, S.; Wohlleben, W. Isolation and characterization of the PEP-phosphomutase and the phosphonopyruvate decarboxylase genes from the phosphinothricin tripeptide producer Streptomyces viridochromogenes Tu494 (1998), FEMS Microbiol. Lett., 163, 149-157.
[Nakashita 1997] Nakashita, H.; Watanabe, K.; Hara, O.; Hidaka, T.; Seto, H. Studies on the biosynthesis of bialaphos. Biochemical mechanism of C-P bond formation: discovery of phosphonopyruvate decarboxylase which catalyzes the formation of phosphonoacetaldehyde from phosphonopyruvate (1997), J. Antibiot., 50, 212-219.
[Zhang 2003] Zhang, G.; Dai, J.; Lu, Z.; Dunaway-Mariano, D. The phosphonopyruvate decarboxylase from Bacteroides fragilis (2003), J. Biol. Chem., 278, 41302-41308.
[Johnen 2009] Johnen, S.; Sprenger, G. Characterization of recombinant thiamine diphosphate-dependent phosphonopyruvate decarboxylase from Streptomyces viridochromogenes Tü494 (2009), J. Mol. Catal. B, 61, 39-46.
[Pallitsch 2017] Pallitsch, K.; Rogers, M.P.; Andrews, F.H.; Hammerschmidt, F.; McLeish, M.J. Phosphonodifluoropyruvate is a mechanism-based inhibitor of phosphonopyruvate decarboxylase from Bacteroides fragilis (2017), Bioorg. Med. Chem., 25, 4368-4374 .